Olfr1366 (MGI:MGI:3031200)
GO-CAM causal activity model. Organism: Mus musculus.

Annotated activities:
- Or1f12 acts causally upstream of or within G protein-coupled receptor signaling pathway [sequence alignment: PMID 14611657]
- Or1f12 acts causally upstream of or within sensory perception of smell [sequence alignment: PMID 14611657]
- Or1f12 has olfactory receptor activity [sequence alignment: PMID 14611657]
Other statements:
- Or1f12 (located in membrane) [sequence alignment: PMID 14611657]